TRBV7-4
Organism: Homo sapiens
Identifier: A0A1B0GX95
Protein name: T cell receptor beta variable 7-4

Regulation collected from pathway and interaction resources:
1. AR (Androgen receptor) regulates transcription of TRBV7-4 [HTRIdb; PMID 20610535]

Intercellular roles and location: plasma membrane, receptor